Organism: Homo sapiens
Source: HGNC, mainclass

Members (8):
1. COL26A1, COL28A1, COL6A1, COL6A2, COL6A3, COL6A5, COL6A6, COL7A1

Category: Collagens